Regulated entity: TOPBP1
Type: protein
Organism: Homo sapiens
Identifier: Q92547
Protein name: DNA topoisomerase 2-binding protein 1

Curated causal relations that act on it:
MUTYH (Adenine DNA glycosylase) up-regulates TOPBP1 by binding.
  Evidence (PMID 21615992; Homo sapiens, HEK-293 cell): Binding of myh directly participates in atr and topbp1 activation in dna damage signaling, leading to apoptosis.

PHF8 (Histone lysine demethylase PHF8) stabilizes TOPBP1 by binding.
  Evidence (PMID 33511404; Homo sapiens, HEK-293 cell): TopBP1 Interacts with PHF8 through residue R1314 of TopBP1. Importantly, PHF8 regulates TopBP1 protein level by preventing its ubiquitination and degradation mediated by the E3 ligase UBR5.

RAD1 (Cell cycle checkpoint protein RAD1) up-regulates TOPBP1 by binding.
  Evidence (PMID 18594563; Homo sapiens): The 9-1-1 complex functions as a clamp, encircling the dna, and recruits the brct domain-containing protein topbp1 in a phospho-dependent manner

RAD9A (Cell cycle checkpoint control protein RAD9A) up-regulates TOPBP1 by binding.
  Evidence (PMID 18594563; Homo sapiens): The 9-1-1 complex functions as a clamp, encircling the dna, and recruits the brct domain-containing protein topbp1 in a phospho-dependent manner

FANCM (Fanconi anemia group M protein) up-regulates TOPBP1 by relocalization.
  Evidence (PMID 20372056; Homo sapiens): The enzymatic activity of fan cm is then required to remodel and stabilize the fork to allow topbp1 access to activate atr , in a 9-1-1-independent manner.

UBR5 (E3 ubiquitin-protein ligase UBR5) destabilizes TOPBP1 by polyubiquitination.
  Evidence (PMID 11714696; in vitro): Using an in vitro reconstitution, specific E2 (ubiquitin-conjugating) enzymes (human UbcH4, UbcH5B, and UbcH5C) transferred ubiquitin molecules to hHYD, leading to the ubiquitination of TopBP1. TopBP1 was usually ubiquitinated and degraded by the proteosome, whereas X-irradiation diminished the ubiquitination of TopBP1 probably via the phosphorylation, resulting in the stable colocalization of up-regulated TopBP1 with gamma-H2AX nuclear foci in DNA breaks.